Pathway: thiamine diphosphate biosynthesis
Organism: Halorhodospira halophila (strain DSM 244 / SL1) (Ectothiorhodospira halophila (strain DSM 244 / SL1))

Class: Cofactor biosynthesis

Sub-pathway: thiamine phosphate from 4-amino-2-methyl-5-diphosphomethylpyrimidine and 4-methyl-5-(2-phosphoethyl)-thiazole
Step 1 of 1: Thiamine-phosphate synthase, gene thiE (Hhal_2012), UniProt A1WYL4, EC 2.5.1.3
  2-[(2R,5Z)-2-carboxy-4-methylthiazol-5(2H)-ylidene]ethyl phosphate + 4-amino-2-methyl-5-(diphosphooxymethyl)pyrimidine + 2 H(+) = thiamine phosphate + CO2 + diphosphate [RHEA:47844]
  2-(2-carboxy-4-methylthiazol-5-yl)ethyl phosphate + 4-amino-2-methyl-5-(diphosphooxymethyl)pyrimidine + 2 H(+) = thiamine phosphate + CO2 + diphosphate [RHEA:47848]
  4-methyl-5-(2-phosphooxyethyl)-thiazole + 4-amino-2-methyl-5-(diphosphooxymethyl)pyrimidine + H(+) = thiamine phosphate + diphosphate [RHEA:22328]
  Cofactors: Mg(2+)
  Evidence for the pathway: by sequence model
